CTLA4 (cytotoxic T-lymphocyte-associated protein 4)
Signalling relations curated in SPIKE. Organism: Homo sapiens.

- Upstream: FYN inhibits (-) CTLA4 by phosphorylation [Schneider 2000, PMID 10694513]
- Upstream: LCK inhibits (-) CTLA4 by phosphorylation [Bradshaw 1997, PMID 9398332]
- Upstream: NFIA regulates (effect not stated) CTLA4 by transcription regulation [Wang 2008, PMID 18088253]
- Interacts with: FYN (IP) [PMID 16713569]; CD80 (Y2H) [PMID 7545666, 17145710]; AP2M1 (IP) [PMID 16713569]; PIK3R2 [PMID 9880255]; PIK3R1 [PMID 7807015]; CD86 (Y2H) [PMID 9856951, 17145710]; CD247 [PMID 9856951]